EC 2.1.1.41: sterol 24-C-methyltransferase (BRENDA) (part 2 of 3)
Reaction: S-adenosyl-L-methionine + 5alpha-cholesta-8,24-dien-3beta-ol = S-adenosyl-L-homocysteine + 24-methylene-5alpha-cholest-8-en-3beta-ol

Inhibitors (-) (continued):
- methyl 5-([2-[(3S,8S,9S,10R,13S,14S,17R)-3-(acetyloxy)-10,13-dimethyl-2,3,4,7,8,9,10,11,12,13,14,15,16,17-tetradecahydro-1H-cyclopenta[a]phenanthren-17-yl]propyl]amino)pentanoate; Trypanosoma brucei rhodesiense [Gros 2006]
- methyl 6-([2-[(3S,8S,9S,10R,13S,14S,17R)-3-(acetyloxy)-10,13-dimethyl-2,3,4,7,8,9,10,11,12,13,14,15,16,17-tetradecahydro-1H-cyclopenta[a]phenanthren-17-yl]propyl]amino)hexanoate; Trypanosoma brucei rhodesiense [Gros 2006]
- methyl 7-([2-[(3S,8S,9S,10R,13S,14S,17R)-3-(acetyloxy)-10,13-dimethyl-2,3,4,7,8,9,10,11,12,13,14,15,16,17-tetradecahydro-1H-cyclopenta[a]phenanthren-17-yl]propyl]amino)heptanoate; Trypanosoma brucei rhodesiense [Gros 2006]
- methyl 8-([2-[(3S,8S,9S,10R,13S,14S,17R)-3-(acetyloxy)-10,13-dimethyl-2,3,4,7,8,9,10,11,12,13,14,15,16,17-tetradecahydro-1H-cyclopenta[a]phenanthren-17-yl]propyl]amino)octanoate; Trypanosoma brucei rhodesiense [Gros 2006]
- Na+; Saccharomyces cerevisiae [Bailey 1974]
- NAD+; Uromyces phaseoli [Lin 1976]
- NADP+; Uromyces phaseoli [Lin 1976]
- NH4+; Saccharomyces cerevisiae [Bailey 1974]
- Nystatin (slightly inhibiting at low concentration); Kluyveromyces lactis [Mukhtar 1994]
- S-adenosyl-L-homocysteine; Candida albicans [Ator 1989]
- S-isobutyladenosine (AdoMet analog, competitive inhibitor); Saccharomyces cerevisiae [Jayasimha 2008]
- sinefungin (AdoMet analog, competitive inhibitor); Saccharomyces cerevisiae [Jayasimha 2008]
- Substrate analogues (dead-end inhibitors); Candida albicans [Ator 1989]
- Triparanol; Uromyces phaseoli [Lin 1976]
- Zymosterol (competitive versus sterol and S-adenosyl-L-methionine); Candida albicans, Candida tropicalis [Ator 1989]

Ki:
- overview, diverse substrate and transition state analogues; Saccharomyces cerevisiae [Nes 1997]
- 0.0000011 mM for 25-thiacholesterol iodide (versus S-adenosyl-L-methionine); Saccharomyces cerevisiae [Acuna-Johnson 1997]
- 0.00000125 mM for 25-Aza-24,25-dihydrozymosterol; Saccharomyces cerevisiae [Oelschlager 1984]
- 0.0000017 mM for (24R)-methyl-25-thiacholesteryl iodide (versus S-adenosyl-L-methionine); Saccharomyces cerevisiae [Acuna-Johnson 1997]
- 0.0000023 mM for (24S)-methyl-25-thiacholesteryl iodide (versus S-adenosyl-L-methionine); Saccharomyces cerevisiae [Acuna-Johnson 1997]
- 0.0000024 mM for 25-thiacholesterol iodide (versus zymosterol); Saccharomyces cerevisiae [Acuna-Johnson 1997]
- 0.000003 mM for (24R)-methyl-25-thiacholesteryl iodide (versus zymosterol); Saccharomyces cerevisiae [Acuna-Johnson 1997]
- 0.000003 mM for 25-Aza-24,25-dihydrozymosterol; Saccharomyces cerevisiae [Nes 2000]
- 0.0000046 mM for (24S)-methyl-25-thiacholesteryl iodide (versus zymosterol); Saccharomyces cerevisiae [Acuna-Johnson 1997]
- 0.000009 mM for 26,27-dehydrozymosterol (pH 7.5, 30°C); Candida albicans [Ganapathy 2011]
- 0.00001 mM for (24,S),25-epiminozymosterol; Saccharomyces cerevisiae [Venkatramesh 1996]
- 0.00001 mM for (24R,S),25-epiminolanosterol; Saccharomyces cerevisiae [Venkatramesh 1996]
- 0.000011 mM for 24(R,S),25-epiminolanosterol (pH 7.5, 30°C); Candida albicans [Ganapathy 2011]
- 0.000014 mM for 25-azalanosterol (pH 7.5, 37°C); Paracoccidioides brasiliensis [Pereira 2010]
- 0.000015 mM for 25-Azacholesterol hydrochloride; Saccharomyces cerevisiae [Venkatramesh 1996]
- 0.000016 mM for (3beta,24,R,S)-24-methyl-24-thioniacholest-5-enol; Candida albicans [Nes 2000]
- 0.000025 mM for 24(R,S)-25-epiminolanosterol (wild-type); Saccharomyces cerevisiae [Nes 2008]
- 0.00003 mM for 25-azalanosterol (wild-type); Saccharomyces cerevisiae [Nes 2008]
- 0.000039 mM for 25-azalanosterol; Trypanosoma brucei [Zhou 2006]
- 0.000045 mM for 25-azalanosterol; Saccharomyces cerevisiae [Venkatramesh 1996]
- 0.000048 mM for 25-azacholestane; Saccharomyces cerevisiae [Venkatramesh 1996]
- 0.000049 mM for 24(R,S),25-epiminolanosterol; Trypanosoma brucei [Zhou 2006]
- 0.000054 mM for 25-azalanosterol (pH 7.5, 30°C); Candida albicans [Ganapathy 2011]
- 0.000054 mM for 26,27-dehydrolanosterol (pH 7.5, 37°C); Paracoccidioides brasiliensis [Pereira 2010]
- 0.00013 mM for 24(R,S)-25-epiminolanosterol (mutant Y81A); Saccharomyces cerevisiae [Nes 2008]
- 0.000145 mM for 24(R,S)-25-epiminolanosterol (mutant Y81V); Saccharomyces cerevisiae [Nes 2008]
- 0.000165 mM for 24(R,S)-25-epiminolanosterol (mutant Y81I); Saccharomyces cerevisiae [Nes 2008]
- 0.00018 mM for 24(R,S)-25-epiminolanosterol (mutant Y81L); Saccharomyces cerevisiae [Nes 2008]
- 0.00019 mM for 25-azalanosterol (mutant Y81A); Saccharomyces cerevisiae [Nes 2008]
- 0.000195 mM for 25-azalanosterol (mutant Y81V); Saccharomyces cerevisiae [Nes 2008]
- 0.000205 mM for 25-azalanosterol (mutant Y81I); Saccharomyces cerevisiae [Nes 2008]
- 0.00021 mM for 25-azalanosterol (mutant Y81L); Saccharomyces cerevisiae [Nes 2008]
- 0.00031 mM for 24(R,S)-25-epiminolanosterol (mutant Y81F); Saccharomyces cerevisiae [Nes 2008]
- 0.00036 mM for 24(R,S)-25-epiminolanosterol (mutant Y81W); Saccharomyces cerevisiae [Nes 2008]
- 0.00036 mM for 25-azalanosterol (mutant Y81F); Saccharomyces cerevisiae [Nes 2008]
- 0.00039 mM for 25-azalanosterol (mutant Y81W); Saccharomyces cerevisiae [Nes 2008]
- 0.00071 mM for ergosterol (mutant Y81A); Saccharomyces cerevisiae [Nes 2008]
- 0.000745 mM for ergosterol (mutant Y81V); Saccharomyces cerevisiae [Nes 2008]
- 0.00077 mM for ergosterol (mutant Y81I); Saccharomyces cerevisiae [Nes 2008]
- 0.00078 mM for ergosterol (mutant Y81L); Saccharomyces cerevisiae [Nes 2008]
- 0.00082 mM for ergosterol (mutant Y81F); Saccharomyces cerevisiae [Nes 2008]
- 0.00085 mM for ergosterol (wild-type); Saccharomyces cerevisiae [Nes 2008]
- 0.00088 mM for ergosterol (mutant Y81W); Saccharomyces cerevisiae [Nes 2008]
- 0.0011 mM for 26,27-dehydrozymosterol; Saccharomyces cerevisiae [Nes 2002]
- 0.004 mM for 26,27-dehydrozymosterol (wild-type); Saccharomyces cerevisiae [Nes 2008]
- 0.0045 mM for Zymosterol (versus S-adenosyl-L-methionine); Candida tropicalis [Ator 1989]
- 0.007 mM for 26,27-dehydrozymosterol (mutant Y81V); Saccharomyces cerevisiae [Nes 2008]
- 0.009 mM for 26,27-dehydrozymosterol (mutant Y81I); Saccharomyces cerevisiae [Nes 2008]
- 0.009 mM for desmosterol (versus S-adenosyl-L-methionine); Candida tropicalis [Ator 1989]
- 0.01 mM for 26,27-dehydrozymosterol (mutant Y81F); Saccharomyces cerevisiae [Nes 2008]
- 0.01 mM for 26,27-dehydrozymosterol (mutant Y81W); Saccharomyces cerevisiae [Nes 2008]
- 0.011 mM for 26,27-dehydrozymosterol (mutant Y81A); Saccharomyces cerevisiae [Nes 2008]
- 0.011 mM for 26,27-dehydrozymosterol (mutant Y81L); Saccharomyces cerevisiae [Nes 2008]
- 0.013 mM for sinefungin; Saccharomyces cerevisiae [Jayasimha 2008]
- 0.0193 mM for desmosterol (versus S-adenosyl-L-methionine); Candida albicans [Ator 1989]
- 0.02 mM for ergosta-5,7,22-trienol (pH 7.5, 30°C); Candida albicans [Ganapathy 2011]
- 0.022 mM for 5'-deoxy-5'-(methylthio)adenosine; Saccharomyces cerevisiae [Jayasimha 2008]
- 0.022 mM for Zymosterol (versus sterol); Candida tropicalis [Ator 1989]
- 0.027 mM for ergosterol; Trypanosoma brucei [Zhou 2006]
- 0.029 mM for 26,27-dehydrozymosterol; Trypanosoma brucei [Zhou 2006]
- 0.058 mM for S-isobutyladenosine; Saccharomyces cerevisiae [Jayasimha 2008]
- 0.072 mM for cholesta-8,24(28)-dienol (pH 7.5, 30°C); Candida albicans [Ganapathy 2011]
- 0.449 mM for desmosterol (versus sterol); Candida tropicalis [Ator 1989]
- 0.489 mM for desmosterol (versus sterol); Candida albicans [Ator 1989]

IC50:
- 0.000014 mM for 25-azalanosterol (pH 7.5, 37°C); Paracoccidioides brasiliensis [Pereira 2010]
- 0.00176 mM for azasterol (recombinant enzyme); Trypanosoma brucei brucei [Gros 2006]
- 0.00243 mM for azasterol (native enzyme); Trypanosoma brucei brucei [Gros 2006]
- 0.003 mM for 25-azalanosterol (pH 7.5, 30°C); Candida albicans [Ganapathy 2011]
- 0.0035 mM for 22,26-azasterol; Leishmania major [Jimenez-Jimenez 2008]
- 0.00383 mM for ketoconazole; Leishmania major [Jimenez-Jimenez 2008]
- 0.005 mM for 24(R,S),25-epiminolanosterol (pH 7.5, 30°C); Candida albicans [Ganapathy 2011]
- 0.02 mM for 24-thialanosterol (pH 7.5, 30°C); Candida albicans [Ganapathy 2011]

KM:
- overview; Saccharomyces cerevisiae [Venkatramesh 1996]
- 0.006 mM for Zymosterol (mutant Y66F, pH not specified in the publication, 35°C); Trypanosoma brucei [Liu 2011]
- 0.01 mM for Zymosterol (mutant Y177F, pH not specified in the publication, 35°C); Trypanosoma brucei [Liu 2011]
- 0.0106 mM for lanosterol (recombinant enzyme); Pneumocystis carinii [Kaneshiro 2002]
- 0.011 mM for Zymosterol (pH 7.5, 32°C, mutant enzyme H107L); Saccharomyces cerevisiae [Nes 2004]
- 0.013 mM for 26,27-dehydrozymosterol (mutant E64L); Saccharomyces cerevisiae [Nes 2002]
- 0.015 mM for 26,27-dehydrozymosterol (mutant D65L); Saccharomyces cerevisiae [Nes 2002]
- 0.015-0.017 mM for 26,27-dehydrozymosterol (wild-type); Saccharomyces cerevisiae [Nes 2002]
- 0.016 mM for AdoMet (mutant Tyr153Phe); Saccharomyces cerevisiae [Jayasimha 2008]
- 0.017 mM for 26,27-dehydrozymosterol (mutant D79L); Saccharomyces cerevisiae [Nes 2002]
- 0.017 mM for AdoMet (mutant Tyr153Leu); Saccharomyces cerevisiae [Jayasimha 2008]
- 0.017 mM for AdoMet (wild-type); Saccharomyces cerevisiae [Jayasimha 2008]
- 0.017 mM for Zymosterol (mutant Y81F); Saccharomyces cerevisiae [Nes 2008]
- 0.017 mM for Zymosterol (mutant Y81W); Saccharomyces cerevisiae [Nes 2008]
- 0.017 mM for Zymosterol (pH 7.5, 32°C, mutant enzyme D189L); Saccharomyces cerevisiae [Nes 2004]
- 0.017 mM for Zymosterol (pH 7.5, 32°C, mutant enzyme E224L); Saccharomyces cerevisiae [Nes 2004]
- 0.017 mM for Zymosterol (pH 7.5, 32°C, wild-type enzyme); Saccharomyces cerevisiae [Nes 2004]
- 0.017 mM for Zymosterol (wild-type); Saccharomyces cerevisiae [Nes 2008]
- 0.018 mM for 24(28)-methylene cycloartenol (pH 7.5, 30°C); Chlamydomonas reinhardtii [Haubrich 2015b]
- 0.018 mM for Zymosterol (mutant Y81A); Saccharomyces cerevisiae [Nes 2008]
- 0.018 mM for Zymosterol (mutant Y81L); Saccharomyces cerevisiae [Nes 2008]
- 0.019 mM for 24-methylenelanosterol (recombinant enzyme); Pneumocystis carinii [Kaneshiro 2002]
- 0.019 mM for 26,27-dehydrolanosterol (pH 7.5, 37°C, Vmax: 6 pmol/min); Paracoccidioides brasiliensis [Pereira 2010]
- 0.02 mM for obtusifoliol (pH 7.5, 30°C); Chlamydomonas reinhardtii [Haubrich 2015b]
- 0.02 mM for Zymosterol (pH 7.5, 32°C, mutant enzyme H238L); Saccharomyces cerevisiae [Nes 2004]
- 0.021 mM for Zymosterol (mutant Y81I); Saccharomyces cerevisiae [Nes 2008]
- 0.022 mM for 24(28)-methylene lophenol (pH 7.5, 30°C); Chlamydomonas reinhardtii [Haubrich 2015b]
- 0.022 mM for 26,27-dehydrozymosterol (mutant E82L); Saccharomyces cerevisiae [Nes 2002]
- 0.022 mM for 26,27-dehydrozymosterol (wild-type); Saccharomyces cerevisiae [Nes 2008]
- 0.023 mM for 26,27-dehydrozymosterol (mutant Y81A); Saccharomyces cerevisiae [Nes 2008]
- 0.023 mM for 26,27-dehydrozymosterol (mutant Y81W); Saccharomyces cerevisiae [Nes 2008]
- 0.024 mM for 26,27-dehydrozymosterol (mutant Y81L); Saccharomyces cerevisiae [Nes 2008]
- 0.024 mM for 26,27-dehydrozymosterol (mutant Y81V); Saccharomyces cerevisiae [Nes 2008]
- 0.024 mM for lanosterol (pH 7.5, 30°C); Chlamydomonas reinhardtii [Haubrich 2015b]
- 0.024 mM for Zymosterol (pH 7.5, 32°C, mutant enzyme H199L); Saccharomyces cerevisiae [Nes 2004]
- 0.025 mM for Cycloartenol (pH 7.5, 30°C); Chlamydomonas reinhardtii [Haubrich 2015b]
- 0.026 mM for 26,27-dehydrozymosterol (mutant Y81F); Saccharomyces cerevisiae [Nes 2008]
- 0.026 mM for Zymosterol (mutant Y81V); Saccharomyces cerevisiae [Nes 2008]
- 0.027 mM for 26,27-dehydrozymosterol (mutant Y81I); Saccharomyces cerevisiae [Nes 2008]
- 0.03 mM for AdoMet (mutant Cys128Ser); Saccharomyces cerevisiae [Jayasimha 2008]
- 0.03 mM for Zymosterol (pH 7.5, 37°C, Vmax 2 pmol/min); Paracoccidioides brasiliensis [Pereira 2010]
- 0.0334 mM for S-adenosyl-L-methionine; Uromyces phaseoli [Lin 1976]
- 0.034 mM for Zymosterol (pH 7.5, 32°C, mutant enzyme E108L); Saccharomyces cerevisiae [Nes 2004]
- 0.034 mM for Zymosterol (pH 7.5, 32°C, mutant enzyme E209L); Saccharomyces cerevisiae [Nes 2004]
- 0.035 mM for 31-norlanosterol (pH 7.5, 37°C, Vmax 45 pmol/min); Paracoccidioides brasiliensis [Pereira 2010]
- 0.036 mM for Zymosterol (mutant Y208F, pH not specified in the publication, 35°C); Trypanosoma brucei [Liu 2011]
- 0.038 mM for lanosterol (pH 7.5, 37°C, Vmax: 50 pmol/min); Paracoccidioides brasiliensis [Pereira 2010]
- 0.042 mM for Zymosterol (pH 7.5, 32°C, mutant enzyme E246L); Saccharomyces cerevisiae [Nes 2004]
- 0.047 mM for Zymosterol; Trypanosoma brucei [Zhou 2006]
- 0.05 mM for Zymosterol (pH 7.5, 30°C); Candida albicans [Ganapathy 2011]
- 0.052 mM for Zymosterol; Candida tropicalis [Ator 1989]
- 0.055 mM for Zymosterol (wild-type, pH not specified in the publication, 35°C); Trypanosoma brucei [Liu 2011]
- 0.055-0.075 mM for Zymosterol (value depends on concentration of detergent); Uromyces phaseoli [Lin 1976]
- 0.063 mM for Zymosterol; Saccharomyces cerevisiae [Moore 1969]
- 0.071 mM for Zymosterol; Candida albicans [Ator 1989]
- 0.074 mM for 26,27-dehydrozymosterol (mutant E98L); Saccharomyces cerevisiae [Nes 2002]
- 0.236 mM for desmosterol; Candida tropicalis [Ator 1989]
- 0.281 mM for desmosterol; Candida albicans [Ator 1989]

kcat:
- 0.0001 s-1 for Zymosterol (pH 7.5, 32°C, mutant enzyme H199L); Saccharomyces cerevisiae [Nes 2004]
- 0.0001167 s-1 for 26,27-dehydrozymosterol (mutant Y81A); Saccharomyces cerevisiae [Nes 2008]
- 0.0001167 s-1 for 26,27-dehydrozymosterol (mutant Y81V); Saccharomyces cerevisiae [Nes 2008]
- 0.00025 s-1 for 26,27-dehydrozymosterol (mutant Y81I); Saccharomyces cerevisiae [Nes 2008]
- 0.0003333 s-1 for 26,27-dehydrozymosterol (mutant Y81L); Saccharomyces cerevisiae [Nes 2008]
- 0.0006667 s-1 for 26,27-dehydrozymosterol (wild-type); Saccharomyces cerevisiae [Nes 2008]
- 0.0008 s-1 for 26,27-dehydrozymosterol; Saccharomyces cerevisiae [Nes 2002]
- 0.0008333 s-1 for Zymosterol (mutant Y81A); Saccharomyces cerevisiae [Nes 2008]
- 0.001 s-1 for Zymosterol (mutant E98L); Saccharomyces cerevisiae [Nes 2002]
- 0.001167 s-1 for Zymosterol (mutant Y81V); Saccharomyces cerevisiae [Nes 2008]
- 0.002 s-1 for Zymosterol (pH 7.5, 32°C, mutant enzyme E108L); Saccharomyces cerevisiae [Nes 2004]
- 0.002 s-1 for Zymosterol (pH 7.5, 32°C, mutant enzyme E246L); Saccharomyces cerevisiae [Nes 2004]
- 0.0023 s-1 for lanosterol (pH 7.5, 37°C); Paracoccidioides brasiliensis [Pereira 2010]
- 0.0025 s-1 for 26,27-dehydrozymosterol (mutant Y81F); Saccharomyces cerevisiae [Nes 2008]
- 0.003 s-1 for AdoMet (mutant Tyr153Phe); Saccharomyces cerevisiae [Jayasimha 2008]
- 0.003 s-1 for Zymosterol (pH 7.5, 32°C, mutant enzyme H107L); Saccharomyces cerevisiae [Nes 2004]
- 0.003333 s-1 for 26,27-dehydrozymosterol (mutant Y81W); Saccharomyces cerevisiae [Nes 2008]
- 0.004167 s-1 for Zymosterol (mutant Y81L); Saccharomyces cerevisiae [Nes 2008]
- 0.004333 s-1 for Zymosterol (mutant Y81I); Saccharomyces cerevisiae [Nes 2008]
- 0.005 s-1 for AdoMet (mutant Cys128Ser); Saccharomyces cerevisiae [Jayasimha 2008]
- 0.005 s-1 for Zymosterol (mutants E82L and E64L); Saccharomyces cerevisiae [Nes 2002]
- 0.007 s-1 for Zymosterol (mutant D65L); Saccharomyces cerevisiae [Nes 2002]
- 0.008 s-1 for Zymosterol (pH 7.5, 32°C, mutant enzyme D189L); Saccharomyces cerevisiae [Nes 2004]
- 0.008 s-1 for Zymosterol (pH 7.5, 32°C, mutant enzyme E224L); Saccharomyces cerevisiae [Nes 2004]
- 0.008 s-1 for Zymosterol (pH 7.5, 32°C, mutant enzyme H238L); Saccharomyces cerevisiae [Nes 2004]
- 0.009 s-1 for Zymosterol (pH 7.5, 32°C, mutant enzyme E209L); Saccharomyces cerevisiae [Nes 2004]
- 0.01 s-1 for AdoMet (mutant Tyr153Leu); Saccharomyces cerevisiae [Jayasimha 2008]
- 0.01 s-1 for AdoMet (wild-type); Saccharomyces cerevisiae [Jayasimha 2008]
- 0.01 s-1 for Zymosterol; Saccharomyces cerevisiae [Nes 1998]
- 0.01 s-1 for Zymosterol (mutant Y81F); Saccharomyces cerevisiae [Nes 2008]
- 0.01 s-1 for Zymosterol (pH 7.5, 30°C); Candida albicans [Ganapathy 2011]
- 0.01 s-1 for Zymosterol (wild-type and mutant D79L); Saccharomyces cerevisiae [Nes 2002]
- 0.01083 s-1 for Zymosterol (wild-type); Saccharomyces cerevisiae [Nes 2008]
- 0.011 s-1 for Zymosterol (pH 7.5, 32°C, wild-type enzyme); Saccharomyces cerevisiae [Nes 2004]
- 0.013 s-1 for Zymosterol; Trypanosoma brucei [Zhou 2006]
- 0.01333 s-1 for Zymosterol (mutant Y81W); Saccharomyces cerevisiae [Nes 2008]

kcat/KM:
- 0.018 mM-1 s-1 for 24(28)-methylenecycloartanol (pH not specified in the publication, temperature not specified in the publication); Chlamydomonas reinhardtii [Haubrich 2015a]
- 0.019 mM-1 s-1 for obtusifoliol (pH not specified in the publication, temperature not specified in the publication); Chlamydomonas reinhardtii [Haubrich 2015a]
- 0.02 mM-1 s-1 for 24(28)-methylenelophenol (pH not specified in the publication, temperature not specified in the publication); Chlamydomonas reinhardtii [Haubrich 2015a]
- 0.022 mM-1 s-1 for Zymosterol (pH not specified in the publication, temperature not specified in the publication); Chlamydomonas reinhardtii [Haubrich 2015a]
- 0.024 mM-1 s-1 for lanosterol (pH not specified in the publication, temperature not specified in the publication); Chlamydomonas reinhardtii [Haubrich 2015a]
- 0.025 mM-1 s-1 for Cycloartenol (pH not specified in the publication, temperature not specified in the publication); Chlamydomonas reinhardtii [Haubrich 2015a]

Specific activity:
- activity at various concentrations of glutathione; Saccharomyces cerevisiae [Moore 1969]
- cloning of SMT gene, sequence homologies and Western Blot comparable between Leishmania donovani, Leishmania infantum and Leishmania major, serological evaluation revealed that SMT is recognized by visceral leishmaniasis (VL) patients, immunized mice shown to have lower parasite burdens in both spleens and livers compared with non-immunized mice or mice injected with adjuvant alone; Leishmania infantum [Goto 2007]
- comparison recombinant and wild-type; Saccharomyces cerevisiae [Nes 1998]
- prediction of secondary structure, eight residues at positions 79, 81, 82, 192, 217, 218, 219 and 223 critical for catalysis, scanning mutagenesis experiments involving a leucine replacement of 52 amino acids, substitution of key residues with functionally or structurally similar amino acids, 5 new residues at positions Y192, G217, G218, T219 and Y223 can switch the course of C1-transfer activity to include plant-like C2-transfer activity, model supported in which several conserved and non-conserved amino acids located in distinct regions regulate course of the C-methylation reaction toward product differences; Saccharomyces cerevisiae [Ganapathy 2008]
- relative activity using 26,27-dehydrozymosterol as a substrate: wild-type 100%, mutant Y81F 300%, mutant Y81W 450%, mutant Y81I 25%, mutant Y81L 40%, mutant Y81V 15%, mutant Y81A 15%; Saccharomyces cerevisiae [Nes 2008]
- relative activity using zymosterol as a substrate: wild-type 100%, mutant Y81F 92%, mutant Y81W 124%, mutant Y81I 32%, mutant Y81L 37%, mutant Y81V 8%, mutant Y81A 8%; Saccharomyces cerevisiae [Nes 2008]
- 0.00000082 µmol/min/mg (bloodstream forms); Trypanosoma brucei brucei [Gros 2006]
- 0.00000217 µmol/min/mg (procyclic forms); Trypanosoma brucei brucei [Gros 2006]
- 0.0008 µmol/min/mg (purified enzyme); Saccharomyces cerevisiae [Nes 1998]
- 0.00124 µmol/min/mg (purified enzyme); Uromyces phaseoli [Bansal 1981]
- 0.53 µmol/min/mg (purified enzyme); Saccharomyces cerevisiae [Moore 1969]

Function:
- metabolism (key enzyme in the biosynthesis of ergosterol); Yarrowia lipolytica [Renard 2009]
- physiological function (deletion of both isoforms SMT80 and SMT90 leads to a complete loss of C24-methylated sterols, which are replaced by cholestane-based sterols. SMT-null mutants are fully viable and replicative in culture but show increased sensitivity to sphingolipid synthesis inhibition. They are not particularly vulnerable to heat, acidic pH, nitrosative or oxidative stress, yet exhibit high mitochondrial membrane potential and increased superoxide generation. Mutants possess high levels of GPI-anchored glycoconjugates, but show significantly attenuated virulence in mice); Leishmania major [Mukherjee 2019]
- physiological function (enzyme transfers either one or two methyl groups to the C-24 position of the sterol side chain producing both C28 and C29 24-alkylsterols in approximately the same proportions. Expression of SAM:SMT in a Saccharomyces cerevisiae Erg6 mutant restores its ability to produce ergosterol as the major sterol, and also results in low levels of C29 sterols such as pneumocysterol); Pneumocystis carinii [Kaneshiro 2015b]
- physiological function (expression of the Pneumocystis carinii enzyme in a Saccharomyces cerevisiae erg6 knockout mutant restores its ability to produce the C28 sterol ergosterol as the major sterol, and also results in low levels of C29 sterols. In the yeast, the Pneumocystis carinii enzyme appears to be less able to add a second methyl group at the methylene function. In the transformed strain, ergosterol is the major sterol component comprising 75.2% of total sterols); Pneumocystis carinii [Kaneshiro 2015a]
- physiological function (growth of a Erg6 deletion mutant is markedley affected in presence of hydrogen peroxide, menadione and diamide. The amount of endogenous ROS is significantly higher in the mutant than in wild-type, and iron homeostasis is impaired. Presence of Erg6 is not required for mitochondrial function); Nakaseomyces glabratus [Elias 2023]

Localisation:
- cytosol; Saccharomyces cerevisiae [Moore 1969]
- endocytic vesicle; Leishmania major [Mukherjee 2019]
- endoplasmic reticulum; Leishmania major [Mukherjee 2019]
- endoplasmic reticulum (by immunofluorescence and electron microscopy studies it is shown that sterol methenyltransferase is primarily associated to the endoplasmic reticulum. In addition to this localisation, the protein is incorporated into translucent vesicles presumably of the endocytic pathway); Leishmania major [Jimenez-Jimenez 2008]
- microsome; Candida albicans, Candida tropicalis, Saccharomyces cerevisiae [Ator 1989, Nes 2000]
- mitochondrial inner membrane (some activity); Uromyces phaseoli, Saccharomyces cerevisiae [Lin 1976, Bailey 1974]
- mitochondrion; Saccharomyces cerevisiae [Bailey 1974]
- mitochondrion (major activity); Uromyces phaseoli [Lin 1976]

Source tissue:
- approximately 3fold higher levels are present in procyclic forms than in bloodstream forms, existence of active enzyme in both forms of the parasite; Trypanosoma brucei brucei [Gros 2006]
- amastigote; Leishmania infantum [Goto 2009]
- commercial preparation; Saccharomyces cerevisiae [Ganapathy 2008]
- promastigote; Leishmania infantum [Goto 2007]

Variants:
- C57BL/6 mice immunized with a vaccine candidate consisting of 24-c-methyltransferase as an antigene formulated monophosphoryl lipid A (MPL-SE) show Ag-specific Th1 immune responses characterized by robust production of IFN-gamma upon specific Ag re-exposure in vitro. Upon challenge with Leishmania infantum, mice immunized with SMT plus MPL-SE show significant lower parasite burdens in both spleens and livers compared with non-immunized mice or mice injected with adjuvant alone; Leishmania infantum [Goto 2007]
- Leishmania major promastigotes cells overproducing the enzyme do not have increased resistance to the sterol methenyltransferase inhibitor 22,26-azasterol; Leishmania major [Jimenez-Jimenez 2008]
- by photoaffinity labeling and mutational analysis the AdoMet binding site is defined. Results indicate that one or both of Cys128 and Pro133 are covalently bound to AdoMet; Saccharomyces cerevisiae [Jayasimha 2008]
- natural amphotericine B-resistant mutant strain; Kluyveromyces lactis [Mukhtar 1994]
- scanning mutagenesis experiments involving a leucine replacement of 52 amino acids in Erg6p followed by substitution of key residues with functionally or structurally similar amino acids indicate that 5 new residues at positions Y192, G217, G218, T219 and Y223 can switch the course of C1-transfer activity to include plant-like C2-transfer activity. The data support a model in which several conserved and non-conserved amino acids located in distinct regions of the Saccharomyces cerevisiae Erg6p regulate the course of the C-methylation reaction toward product differences; Saccharomyces cerevisiae [Ganapathy 2008]
- A193L (no activity); Saccharomyces cerevisiae [Ganapathy 2008]
- A193L (no enzyme activity); Saccharomyces cerevisiae [Ganapathy 2008]
- A193S (95% relative enzyme activity); Saccharomyces cerevisiae [Ganapathy 2008]
- A193S (relative activity: 95%); Saccharomyces cerevisiae [Ganapathy 2008]
- A196L (73% relative enzyme activity); Saccharomyces cerevisiae [Ganapathy 2008]
- A196L (relative activity: 73%); Saccharomyces cerevisiae [Ganapathy 2008]
- A200L (4% relative enzyme activity); Saccharomyces cerevisiae [Ganapathy 2008]
- A200L (relative activity: 4%); Saccharomyces cerevisiae [Ganapathy 2008]
- A221L (25% relative enzyme activity); Saccharomyces cerevisiae [Ganapathy 2008]
- A221L (relative activity: 25%); Saccharomyces cerevisiae [Ganapathy 2008]
- A350L (100% relative enzyme activity); Saccharomyces cerevisiae [Ganapathy 2008]
- A350L (relative activity: 100%); Saccharomyces cerevisiae [Ganapathy 2008]
- C128L (no activity); Saccharomyces cerevisiae [Ganapathy 2008]
- C128L (no activity with AdoMet as substrate, Kd (mM) (zymosterol): 0.005, Kd (mM) (AdoMet): 0.028, photolabelled: value below 1%); Saccharomyces cerevisiae [Jayasimha 2008]
- C128L (no enzyme activity); Saccharomyces cerevisiae [Ganapathy 2008]
- C128S (Km (mM) (substrate: AdoMet): 30, kcat (1/sec) (substrate: AdoMet): 0.005, Kd (mM) (zymosterol): 0.005, Kd (mM) (AdoMet): 0.008); Saccharomyces cerevisiae [Jayasimha 2008]
- C198L (95% relative enzyme activity); Saccharomyces cerevisiae [Ganapathy 2008]
- C198L (relative activity: 95%); Saccharomyces cerevisiae [Ganapathy 2008]
- C198V (16% relative enzyme activity); Saccharomyces cerevisiae [Ganapathy 2008]
- C198V (relative activity: 16%); Saccharomyces cerevisiae [Ganapathy 2008]
- D125L (inactive mutant); Saccharomyces cerevisiae [Nes 2004]
- D125L (no activity); Saccharomyces cerevisiae [Ganapathy 2008]
- D125L (no activity with AdoMet as substrate, Kd (mM) (zymosterol): 0.006, Kd (mM) (AdoMet): 0.012, photolabelled: 30%); Saccharomyces cerevisiae [Jayasimha 2008]
- D152L (inactive mutant); Saccharomyces cerevisiae [Nes 2004]
- D152L (no activity); Saccharomyces cerevisiae [Ganapathy 2008]
- D152L (no activity with AdoMet as substrate, Kd (mM) (zymosterol): 0.005, Kd (mM) (AdoMet): 0.014, photolabelled: 35%); Saccharomyces cerevisiae [Jayasimha 2008]
- D189L (relative activity: 91%); Saccharomyces cerevisiae [Ganapathy 2008]
- D189L (the ratio of turnover-number to KM-value for zymosterol is 1.4fold lower than the wild-type ratio); Saccharomyces cerevisiae [Nes 2004]
- D229L (relative activity: 100%); Saccharomyces cerevisiae [Ganapathy 2008]
- D276L (inactive mutant); Saccharomyces cerevisiae [Nes 2004]
- D276L (no activity); Saccharomyces cerevisiae [Ganapathy 2008]
- D65L (potentially responsible for substrate binding to leucine by site directed mutagenesis, unchanged activity); Saccharomyces cerevisiae [Nes 2002]
- D65L (relative activity: 100%); Saccharomyces cerevisiae [Ganapathy 2008]
- D79L (potentially responsible for substrate binding to leucine by site directed mutagenesis, not decreased activity, 1 new activity to form 24-methylzymosterol from zymosterol); Saccharomyces cerevisiae [Nes 2002]
- D79L (relative activity: 81%); Saccharomyces cerevisiae [Ganapathy 2008]
- E108L (relative activity: 34%); Saccharomyces cerevisiae [Ganapathy 2008]
- E108L (the ratio of turnover-number to KM-value for zymosterol is 11fold lower than the wild-type ratio); Saccharomyces cerevisiae [Nes 2004]
- E195L (inactive mutant); Saccharomyces cerevisiae [Nes 2004]
- E195L (no activity); Saccharomyces cerevisiae [Ganapathy 2008]
- E209L (relative activity: 79%); Saccharomyces cerevisiae [Ganapathy 2008]
- E209L (the ratio of turnover-number to KM-value for zymosterol is 2.4fold lower than the wild-type ratio); Saccharomyces cerevisiae [Nes 2004]
- E224L (relative activity: 74%); Saccharomyces cerevisiae [Ganapathy 2008]
- E246L (relative activity: 6%); Saccharomyces cerevisiae [Ganapathy 2008]
- E246L (the ratio of turnover-number to KM-value for zymosterol is 13.5fold lower than the wild-type ratio); Saccharomyces cerevisiae [Nes 2004]
- E64L (potentially responsible for substrate binding to leucine by site directed mutagenesis, unchanged activity); Saccharomyces cerevisiae [Nes 2002]
- E64L (relative activity: 100%); Saccharomyces cerevisiae [Ganapathy 2008]
- E68L (no activity); Saccharomyces cerevisiae [Ganapathy 2008]
- E68L (potentially responsible for substrate binding to leucine by site directed mutagenesis, no activity); Saccharomyces cerevisiae [Nes 2002]
- E82D (55% relative enzyme activity); Saccharomyces cerevisiae [Ganapathy 2008]
- E82D (relative activity: 55%); Saccharomyces cerevisiae [Ganapathy 2008]
- E82L (potentially responsible for substrate binding to leucine by site directed mutagenesis, not decreased activity, 1 new activity to form 24-methylzymosterol from zymosterol); Saccharomyces cerevisiae [Nes 2002]
- E82L (produces plant-like substrate-product profiles); Saccharomyces cerevisiae [Nes 2005]
- E82L (relative activity: 99%); Saccharomyces cerevisiae [Ganapathy 2008]
- E82Q (90% relative enzyme activity); Saccharomyces cerevisiae [Ganapathy 2008]

References:
[Moore 1969] Moore, J.T.; Gaylor, J.L. Isolation and purification of an S-adenosylmethionine: delta 24-sterol methyltransferase from yeast (1969), J. Biol. Chem., 244, 6334-6340.
[Ator 1989] Ator, M.A.; Schmidt, S.J.; Adams, J.L.; Dolle, R.E. Mechanism and inhibition of delta 24-sterol methyltransferase from Candida albicans and Candida tropicalis (1989), Biochemistry, 28, 9633-9640.
[Oelschlager 1984] Oelschlager, A.C.; Angus, R.H.; Pierce, A.M.; Pierce, H.D.; Srinivasan, R. Azasterol inhibition of delta 24-sterol methyltransferase in Saccharomyces cerevisiae (1984), Biochemistry, 23, 3582-3589.
[Bansal 1981] Bansal, S.K.; Knoche, H.W. Sterol methyltransferase from Uromyces phaseoli: an investigation of the first and the second transmethylation reactions (1981), Phytochemistry, 20, 1269-1277.
[Lin 1976] Lin, H.K.; Knoche, H.W. A sterol methyltransferase from bean rust uredospores Uromyces phaseoli (1976), Phytochemistry, 15, 683-687.
[Bailey 1974] Bailey, R.B.; Thompson, E.D.; Parks, L.W. Kinetic properties od S-adenosyl-L-methionine:24DELTA-sterol methyltransferase enzyme(s) in mitochondrial structures of Saccharomyces cerevisiae (1974), Biochim. Biophys. Acta, 334, 127-136.
[Mukhtar 1994] Mukhtar, H.; Hakkou, A.; Bonaly, R. Studies on the activity of Kluyveromyces lactis S-adenosylmethionine:DELTA 24-sterol methyltransferase in presence of polyenic antifungal agents (1994), Mycopathologia, 126, 75-83.
[Nes 2000] Nes, W.D. Sterol methyl transferase: enzymology and inhibition (2000), Biochim. Biophys. Acta, 1529, 63-88.
[Venkatramesh 1996] Venkatramesh, M.; Guo, D.A.; Jia, Z.; Nes, W.D. Mechanism and structural requirements for transformation of substrates by the (S)-adenosyl-L-methionine:DELTA24(25)-sterol methyl transferase from Saccharomyces cerevisiae (1996), Biochim. Biophys. Acta, 1299, 313-324.
[Nes 1997] Nes, W.D.; Guo, D.a.; Zhou, W. Substrate-based inhibitors of the (S)-adenosyl-L-methionine: DELTA24(25)- to DELTA24(28)-sterol methyltransferase from Saccharomyces cerevisiae (1997), Arch. Biochem. Biophys., 342, 68-81.
[Nes 1998] Nes, W.D.; McCourt, B.S.; Zhou, W.X.; Ma, J.; Marshall, J.A.; Peek, L.A.; Brennan, M. Overexpression, purification, and stereochemical studies of the recombinant (S)-adenosyl-L-methionine: DELTA24(25)-to DELTA24(28)-sterol methyl transferase enzyme from Saccharomyces cerevisiae (1998), Arch. Biochem. Biophys., 353, 297-311.
[Kaneshiro 2002] Kaneshiro, E.S.; Rosenfeld, J.A.; Basselin-Eiweida, M.; Stringer, J.R.; Keely, S.P.; Smulian, A.G.; Giner, J.L. The Pneumocystis carinii drug target s-adenosyl-L-methionine:Sterol C-24 methyl transferase has a unique substrate preference (2002), Mol. Microbiol., 44, 989-999.
[Acuna-Johnson 1997] Acuna-Johnson, A.P.; Oehlschlager, A.C.; Pierce, A.M.; Pierce, H.D., Jr.; Czyzewska, E.K. Stereochemistry of yeast DELTA24-sterol methyl transferase (1997), Bioorg. Med. Chem., 5, 821-832.
[Nes 2002] Nes, W.D.; Marshall, J.A.; Jia, Z.; Jaradat, T.T.; Song, Z.; Jayasimha, P. Active site mapping and substrate channeling in the sterol methyltransferase pathway (2002), J. Biol. Chem., 277, 42549-42556.
[Nes 2004] Nes, W.D.; Jayasimha, P.; Zhou, W.; Kanagasabai, R.; Jin, C.; Jaradat, T.T.; Shaw, R.W.; Bujnicki, J.M. Sterol methyltransferase: functional analysis of highly conserved residues by site-directed mutagenesis (2004), Biochemistry, 43, 569-576.
[Gros 2006] Gros, L.; Castillo-Acosta, V.M.; Jimenez, C.J.; Sealey-Cardona, M.; Vargas, S.; Estevez, A.M.; Yardley, V.; Rattray, L.; Croft, S.L.; Ruiz-Perez, L.M.; Urbina, J.A.; Gilbert, I.H.; Gonzalez-Pacanowska, D. New azasterols against Trypanosoma brucei: role of 24-sterol methyltransferase in inhibitor action (2006), Antimicrob. Agents Chemother., 50, 2595-2601.
[Nes 2005] Nes, W.D. Enzyme redesign and interactions of substrate analogues with sterol methyltransferase to understand phytosterol diversity, reaction mechanism and the nature of the active site (2005), Biochem. Soc. Trans., 33, 1189-1196.
[Zhou 2006] Zhou, W.; Lepesheva, G.I.; Waterman, M.R.; Nes, W.D. Mechanistic analysis of a multiple product sterol methyltransferase implicated in ergosterol biosynthesis in Trypanosoma brucei (2006), J. Biol. Chem., 281, 6290-6296.
[Nes 2008] Nes, W.D.; Jayasimha, P.; Song, Z. Yeast sterol C24-methyltransferase: role of highly conserved tyrosine-81 in catalytic competence studied by site-directed mutagenesis and thermodynamic analysis (2008), Arch. Biochem. Biophys., 477, 313-323.
[Ganapathy 2008] Ganapathy, K.; Jones, C.W.; Stephens, C.M.; Vatsyayan, R.; Marshall, J.A.; Nes, W.D. Molecular probing of the Saccharomyces cerevisiae sterol 24-C methyltransferase reveals multiple amino acid residues involved with C2-transfer activity (2008), Biochim. Biophys. Acta, 1781, 344-351.
[Jayasimha 2008] Jayasimha, P.; Nes, W.D. Photoaffinity labeling and mutational analysis of 24-C-sterol methyltransferase defines the AdoMet binding site (2008), Lipids, 43, 681-693.
[Jimenez-Jimenez 2008] Jimenez-Jimenez, C.; Carrero-Lerida, J.; Sealey-Cardona, M.; Ruiz Perez, L.M.; Urbina, J.A.; Gonzalez Pacanowska, D. Delta24(25)-sterol methenyltransferase: intracellular localization and azasterol sensitivity in Leishmania major promastigotes overexpressing the enzyme (2008), Mol. Biochem. Parasitol., 160, 52-59.
[Goto 2007] Goto, Y.; Bogatzki, L.Y.; Bertholet, S.; Coler, R.N.; Reed, S.G. Protective immunization against visceral leishmaniasis using Leishmania sterol 24-C-methyltransferase formulated in adjuvant (2007), Vaccine, 25, 7450-7458.
[Renard 2009] Renard, D.; Perruchon, J.; Giera, M.; Mueller, J.; Bracher, F. Side chain azasteroids and thiasteroids as sterol methyltransferase inhibitors in ergosterol biosynthesis (2009), Bioorg. Med. Chem., 17, 8123-8137.
[Goto 2009] Goto, Y.; Bhatia, A.; Raman, V.S.; Vidal, S.E.; Bertholet, S.; Coler, R.N.; Howard, R.F.; Reed, S.G. Leishmania infantum sterol 24-c-methyltransferase formulated with MPL-SE induces cross-protection against L. major infection (2009), Vaccine, 27, 2884-2890.
[Ganapathy 2011] Ganapathy, K.; Kanagasabai, R.; Nguyen, T.T.; Nes, W.D. Purification, characterization and inhibition of sterol C24-methyltransferase from Candida albicans (2011), Arch. Biochem. Biophys., 505, 194-201.
[Liu 2011] Liu, J.; Ganapathy, K.; Wywial, E.; Bujnicki, J.M.; Nwogwugwu, C.A.; Nes, W.D. Effect of substrate features and mutagenesis of active site tyrosine residues on the reaction course catalysed by Trypanosoma brucei sterol C-24-methyltransferase (2011), Biochem. J., 439, 413-422.
[Pereira 2010] Pereira, M.; Song, Z.; Santos-Silva, L.K.; Richards, M.H.; Nguyen, T.T.; Liu, J.; de Almeida Soares, C.M.; da Silva Cruz, A.H.; Ganapathy, K.; Nes, W.D. Cloning, mechanistic and functional analysis of a fungal sterol C24-methyltransferase implicated in brassicasterol biosynthesis (2010), Biochim. Biophys. Acta, 1801, 1163-1174.
[Kaneshiro 2015a] Kaneshiro, E.S.; Johnston, L.Q.; Nkinin, S.W.; Romero, B.I.; Giner, J.L. Sterols of Saccharomyces cerevisiae erg6 knockout mutant expressing the Pneumocystis carinii S-adenosylmethionine:sterol C-24 methyltransferase (2015), J. Eukaryot. Microbiol., 62, 298-306.
[Haubrich 2015a] Haubrich, B.A.; Collins, E.K.; Howard, A.L.; Wang, Q.; Snell, W.J.; Miller, M.B.; Thomas, C.D.; Pleasant, S.K.; Nes, W.D. Characterization, mutagenesis and mechanistic analysis of an ancient algal sterol C24-methyltransferase: Implications for understanding sterol evolution in the green lineage (2015), Phytochemistry, 113, 64-72.
[Kaneshiro 2015b] Kaneshiro, E.; Johnston, L.; Nkinin, S.; Romero, B.; Giner, J. Sterols of Saccharomyces cerevisiae erg6 knockout mutant expressing the Pneumocystis carinii S-adenosylmethionine sterol C-24 methyltransferase (SAM SMT) (2015), J. Eukaryot. Microbiol., 62, 298-306 .
[Mukherjee 2019] Mukherjee, S.; Xu, W.; Hsu, F.; Patel, J.; Huang, J.; Zhang, K. Sterol methyltransferase is required for optimal mitochondrial function and virulence in Leishmania major (2019), Mol. Microbiol., 111, 65-81 .
[Haubrich 2015b] Haubrich, B.; Collins, E.; Howard, A.; Wang, Q.; Snell, W.; Miller, M.; Thomas, C.; Pleasant, S.; Nes, W. Characterization, mutagenesis and mechanistic analysis of an ancient algal sterol C24-methyltransferase Implications for understanding sterol evolution in the green lineage (2015), Phytochemistry, 113, 64-72 .
[Elias 2023] Elias, D.; Toth Hervay, N.; Bujdos, M.; Gbelska, Y. Essential role of CgErg6p in maintaining oxidative stress tolerance and iron homeostasis in Candida glabrata (2023), J. Fungi (Basel), 9, 579.